Drug: Morphine hydrochloride hydrate (JP18)
KEGG drug D02271
Also called: Morphine hydrochloride trihydrate; Anpec (TN)

## Properties
  Formula: C17H19NO3. 3H2O. HCl
  Exact mass: 375.1449
  Mol weight: 375.84

## Efficacy
  Analgesic (narcotic), Opioid receptor agonist

## Targets
  OPRM1

## Pathways of the targets
  Neuroactive ligand-receptor interaction (hsa04080)

## Metabolism
  Enzyme: UGT

## Class
  Neuropsychiatric agent
  DG01564  Opioid receptor agonist
  DG01563  mu-Opioid receptor agonist
  Analgesic
  DG01984  Opioid analgesics
  Metabolizing enzyme substrate
  DG02924  UGT substrate

## Classification
  Anatomical Therapeutic Chemical (ATC) classification > N NERVOUS SYSTEM > N02 ANALGESICS > N02A OPIOIDS > N02AA Natural opium alkaloids > N02AA01 Morphine
  USP drug classification > Analgesics > Opioid Analgesics, Long-acting > Morphine
  USP drug classification > Analgesics > Opioid Analgesics, Short-acting > Morphine
  Therapeutic category of drugs in Japan > 8  Narcotics > 81  Alkaloidal narcotics > 811  Opium alkaloids > 8114  Morphines
  Drug groups > Neuropsychiatric agent > DG01564  Opioid receptor agonist > DG01563  mu-Opioid receptor agonist > DG00810  Morphine
  Drug groups > Analgesic > DG01984  Opioid analgesics > DG00810  Morphine
  Drug groups > Metabolizing enzyme substrate > DG02924  UGT substrate > DG00810  Morphine
  Target-based classification of drugs > G Protein-coupled receptors > Rhodopsin family > Opioid > OPRM1
  Drugs listed in the Japanese Pharmacopoeia > Chemicals
  Drug metabolizing enzymes and transporters [br08309.html] > Drug metabolizing enzymes

## Comment
  Opium alkaloid
  Therapeutic category: 8114
  ATC code: N02AA01
  Chemical structure group: DG00810
  Product (DG00810): D00842<JP/US> D02271<JP>

## Cross-references
  CAS: 6055-06-7
  PubChem: 7849330
  LigandBox: D02271
